methylparaben
Oryzias latipes, Comparative Toxicogenomics Database, MeSH C015358

Methylparaben results in increased expression of protein:
- VTG1 (PMID 34725835)

Effects on cell and tissue processes:
- methylparaben results in decreased oviposition, in Ovum (PMID 34725835)
